Regulator: BGLF5
Type: protein
Organism: Human herpesvirus 4 strain B95-8
Identifier: P03217
Protein name: Shutoff alkaline exonuclease

Targets:
BGLF5 (Shutoff alkaline exonuclease, Human herpesvirus 4 strain B95-8) represses the expression of TLR2 by post transcriptional regulation. PMID 26428381
BGLF5 (Shutoff alkaline exonuclease, Human herpesvirus 4 strain B95-8) destabilizes TLR9 by post transcriptional regulation. PMID 21191071